A KEGG ortholog group

## Functional classification
* KEGG Orthology (KO) > Brite Hierarchies > Protein families: signaling and cellular processes > Transporters
* Transporters > ABC transporters, prokaryotic type > Saccharide, polyol, and lipid transporters > Arabinooligosaccharide transporter

This ortholog is arabinooligosaccharide transport system permease protein.
KEGG ortholog K25063
Symbol: abnF

## Cross-references
* COG: COG1175
* TC: 3.A.1.1.57

## References
* Shulami S et al. The L-Arabinan utilization system of Geobacillus stearothermophilus. J Bacteriol 193:2838-50 (2011) doi:10.1128/JB.00222-11
